Compound: 6-Desethyl-OA-6129 A
KEGG compound C23066
Also called: (5S)-3-[({2-[(2R)-2,4-Dihydroxy-3,3-dimethylbutanamido]propanamido}ethyl)sulfanyl]-7-oxo-1-azabicyclo[3.2.0]oct-2-ene-2-carboxylate

## Properties
- Formula: C18H27N3O7S
- Exact mass: 429.1570
- Mol weight: 429.49

## Reactions
- Pantetheine + (5R)-Carbapen-2-em-3-carboxylate + S-Adenosyl-L-methionine <=> 6-Desethyl-OA-6129 A + 5'-Deoxyadenosine + L-Methionine (R13538, EC 4.4.1.44)

## Pathways
- Carbapenem biosynthesis (map00332)

## Cross-references
- PubChem: 513131717
